Pathway: L-histidine degradation into L-glutamate
Organism: Deinococcus radiodurans (strain ATCC 13939 / DSM 20539 / JCM 16871 / CCUG 27074 / LMG 4051 / NBRC 15346 / NCIMB 9279 / VKM B-1422 / R1)

Class: Amino-acid degradation

Sub-pathway: N-formimidoyl-L-glutamate from L-histidine
Step 1 of 3: Histidine ammonia-lyase, gene hutH (DR_A0147), UniProt Q9RZ06, EC 4.3.1.3
  L-histidine = trans-urocanate + NH4(+) [RHEA:21232]
  Location: Cytoplasm
Step 2 of 3: Urocanate hydratase, gene hutU (DR_A0151), UniProt Q9RZ02, EC 4.2.1.49
  4-imidazolone-5-propanoate = trans-urocanate + H2O [RHEA:13101]
  Cofactors: NAD(+)
  Location: Cytoplasm
  Function: Catalyzes the conversion of urocanate to 4-imidazolone-5-propionate.
  Evidence for the pathway: by sequence model
Step 3 of 3: Imidazolonepropionase, gene hutI (DR_A0148), UniProt Q9RZ05, EC 3.5.2.7
  4-imidazolone-5-propanoate + H2O = N-formimidoyl-L-glutamate [RHEA:23660]
  Cofactors: Zn(2+), Fe(3+)
  Location: Cytoplasm
  Evidence for the pathway: by sequence model
